Kinetic measurements of one enzymatic reaction
Homo sapiens: aryl sulfotransferase (EC 2.8.2.1), SULT1A1 (P50225). Source: Analysis of the substrate specificity of human Sulfotransferases SULT1A1 and SULT1A3: Site-directed mutagenesis and kinetic studies (PMID 10441143).
  forward direction; rate law Michaelis-Menten; recombinant; pH 7, 37 °C; concentration(4-Nitrocatechol) 2.5e-10 to 0.0002 M, Km(4-Nitrocatechol) 0 to 1e-09 M, Vmax 6.667e-08 mol s^-1 g^-1, concentration(3'-Phosphoadenylyl sulfate) 5e-08 to 8e-06 M
  forward direction
Homo sapiens: amine sulfotransferase (EC 2.8.2.3), SULT1A3 (P0DMM9). Source: Analysis of the substrate specificity of human Sulfotransferases SULT1A1 and SULT1A3: Site-directed mutagenesis and kinetic studies (PMID 10441143).
  forward direction; rate law Michaelis-Menten; recombinant; pH 7, 37 °C; concentration(4-Nitrocatechol) 2.5e-10 to 0.0002 M, Vmax 1.65e-06 ± 1.167e-07 mol s^-1 g^-1, concentration(3'-Phosphoadenylyl sulfate) 5e-08 to 8e-06 M, Km(4-Nitrocatechol) 4.9e-05 ± 9e-06 M, Vmax/Km(4-Nitrocatechol) 0.03333 l g^-1 s^-1
  forward direction

Reaction: 3'-Phosphoadenylyl sulfate + 4-Nitrocatechol <-> Adenosine 3',5'-bisphosphate + 4-Nitrocatechol sulfate (SABIO-RK)